Prototypical myelin-derived neurite growth inhibitors, their receptors and intracellular signaling pathway
White matter inhibitors in CNS axon regeneration failure. Fang Xie, et al. Exp Neurol. ;209(2):302-312. PMC2259386, F1

The prototypical myelin-derived neurite growth inhibitors, their receptors and intracellular signaling pathway. Oligodendrocyte-expressed Nogo, MAG, and OMgp all bind to GPI-anchored protein NgR1, which recruits co-receptor p75 or TROY and LINGO-1 to form a receptor complex to transduce the inhibitory signals in neurons. MAG also binds to NgR2, where the identity of co-receptors has not been confirmed. In neurons, the NgR1 receptor complex stimulates the dissociation of Rho-GDP from GDI and the subsequent formation of active Rho-GTP, which with additional downstream effectors leads to rearrangement of cytoskeletons to inhibit neurite outgrowth. Other downstream effectors for axon growth inhibition include PKC and EGFR, which are related to calcium influx. However, cAMP/PKA plays an opposite role by relieving the growth inhibition.

Text mining of the figure suggests these Homo sapiens genes: MAG, LINGO1, RHO, EGFR
